# (9Z,12Z,15Z)-Octadecatrienoic acid + Oxygen <=> 2(R)-HPOT
KEGG reaction R12775

Equation
(9Z,12Z,15Z)-Octadecatrienoic acid + Oxygen <=> 2(R)-HPOT

Compounds
Oxygen (C00007, O2)
(9Z,12Z,15Z)-Octadecatrienoic acid (C06427, C18H30O2)
2(R)-HPOT (C16341, C18H30O4)

Pathways
alpha-Linolenic acid metabolism (map00592)
Biosynthesis of secondary metabolites (map01110)

Enzymes
fatty acid alpha-dioxygenase (EC 1.13.11.92)

Orthologs
fatty acid alpha-dioxygenase (DOX, K10529): Arabidopsis ALPHA_DOX2, DOX1

Cross-references
RHEA: 16332
